# Z-Z:*-C1b:N1y-N1y
KEGG reaction class RC00533 (atom-type changes at the reaction centre, the different atoms and the matched atoms)

## Substrate-product pairs
  Cobamide coenzyme / Cob(I)alamin
  Cobinamide / Adenosyl cobinamide
  Cob(I)yrinate a,c diamide / Adenosyl cobyrinate a,c diamide

## Reactions
  ATP + Cob(I)alamin <=> Triphosphate + Cobamide coenzyme (R01492)
  Cob(I)yrinate a,c diamide + ATP <=> Adenosyl cobyrinate a,c diamide + Triphosphate (R05220)
  ATP + Cobinamide <=> Triphosphate + Adenosyl cobinamide (R07268)

## Pathways
  Porphyrin metabolism (rn00860)
  Metabolic pathways (rn01100)
  Biosynthesis of cofactors (rn01240)

## Orthologs
  cob(I)alamin adenosyltransferase [EC:2.5.1.17] (K00798)
  ethanolamine utilization cobalamin adenosyltransferase [EC:2.5.1.154] (K04032)
  cob(I)alamin adenosyltransferase [EC:2.5.1.17] (K19221)
